iEcDH1_1363: Murein Biosynthesis
Organism: Escherichia coli DH1
15 reactions and 10 genes.
The model file names no subsystems; reactions are grouped by the subsystem or pathway that their identifiers have in BiGG, VMH, KEGG or MetaCyc, so a group may be only a fragment of its pathway.

reaction | equation | compartment | EC | gene rule | PMID
MPTG: Murein polymerizing transglycosylase | 2 Undecaprenyl-diphospho-N-acetylmuramoyl-(N-acetylglucosamine)-L-ala-D-glu-meso-2,6-diaminopimeloyl-D-ala-D-ala [cytosol] -> 2 H+ [cytosol] + Two linked disacharide pentapeptide murein units (uncrosslinked, middle of chain) [periplasm] + 2 Undecaprenyl diphosphate [cytosol] | several | - | (EcDH1_0317 and EcDH1_2577) or (EcDH1_3453 and EcDH1_2577) or (EcDH1_2577 and EcDH1_1149) | -
MPTG2: Murein polymerizing transglycosylase 2 (three linked units) | Two linked disacharide pentapeptide murein units (uncrosslinked, middle of chain) [periplasm] + Undecaprenyl-diphospho-N-acetylmuramoyl-(N-acetylglucosamine)-L-ala-D-glu-meso-2,6-diaminopimeloyl-D-ala-D-ala [cytosol] -> H+ [cytosol] + Three linked disacharide pentapeptide murein units (uncrosslinked, middle of chain) [periplasm] + Undecaprenyl diphosphate [cytosol] | several | - | (EcDH1_0317 and EcDH1_2577) or (EcDH1_3453 and EcDH1_2577) or (EcDH1_2577 and EcDH1_1149) | -
MCTP2App: Murein crosslinking transpeptidase 1A:(A2pm->D-ala) (periplasm) | Three linked disacharide pentapeptide murein units (uncrosslinked, middle of chain) -> 2 D-Alanine + Three disacharide linked murein units (pentapeptide crosslinked tetrapeptide (A2pm->D-ala) tetrapeptide corsslinked tetrapeptide (A2pm->D-ala)) (middle of chain) | periplasm | - | EcDH1_3516 or EcDH1_2991 or EcDH1_0317 or EcDH1_3453 | -
MDDCP2pp: Murein D,D-carboxypeptidase (murein5px4px4p) (periplasm) | H2O + Three disacharide linked murein units (pentapeptide crosslinked tetrapeptide (A2pm->D-ala) tetrapeptide corsslinked tetrapeptide (A2pm->D-ala)) (middle of chain) -> D-Alanine + Three disacharide linked murein units (tetrapeptide crosslinked tetrapeptide (A2pm->D-ala) & tetrapeptide corsslinked tetrapeptide (A2pm->D-ala)) (middle of chain) | periplasm | 3.4.16.4 | EcDH1_2994 or EcDH1_0525 or EcDH1_2803 or EcDH1_1647 | -
MLDCP2App: Murein L,D-carboxypeptidase (murein5p5p) (periplasm) | H2O + Two linked disacharide pentapeptide murein units (uncrosslinked, middle of chain) -> D-Alanyl-D-alanine + Two linked disacharide pentapeptide and tripeptide murein units (uncrosslinked, middle of chain) | periplasm | 3.4.17.13 | - | -
MDDCP5pp: Murein D,D-carboxypeptidase (murein5p3p) (periplasm) | H2O + Two linked disacharide pentapeptide and tripeptide murein units (uncrosslinked, middle of chain) -> D-Alanine + Two linked disacharide tetrapeptide and tripeptide murein units (uncrosslinked, middle of chain) | periplasm | 3.4.16.4 | EcDH1_2994 or EcDH1_0525 or EcDH1_2803 or EcDH1_1647 | -
MLDCP2Bpp: Murein L,D-carboxypeptidase (murein4p3p) (periplasm) | H2O + Two linked disacharide tetrapeptide and tripeptide murein units (uncrosslinked, middle of chain) -> D-Alanine + Two linked disacharide tripeptide murein units (uncrosslinked, middle of chain) | periplasm | 3.4.17.13 | - | -
MCTP1App: Murein crosslinking transpeptidase 1A:(A2pm->D-ala) (periplasm) | Two linked disacharide pentapeptide murein units (uncrosslinked, middle of chain) -> D-Alanine + Two disacharide linked murein units, pentapeptide crosslinked tetrapeptide (A2pm->D-ala) (middle of chain) | periplasm | - | EcDH1_3516 or EcDH1_2991 or EcDH1_3453 or EcDH1_0317 | -
MLDCP1App: Murein L,D-carboxypeptidase (murein5px4p) (periplasm) | H2O + Two disacharide linked murein units, pentapeptide crosslinked tetrapeptide (A2pm->D-ala) (middle of chain) -> D-Alanyl-D-alanine + Two disacharide linked murein units, tripeptide crosslinked tetrapeptide (A2pm->D-ala) (middle of chain) | periplasm | 3.4.17.13 | - | -
MDDCP1pp: Murein D,D-carboxypeptidase (murein5px4p) (periplasm) | H2O + Two disacharide linked murein units, pentapeptide crosslinked tetrapeptide (A2pm->D-ala) (middle of chain) -> D-Alanine + Two disacharide linked murein units, tetrapeptide corsslinked tetrapeptide (A2pm->D-ala) (middle of chain) | periplasm | 3.4.16.4 | EcDH1_2994 or EcDH1_0525 or EcDH1_2803 or EcDH1_1647 | -
MCTP1Bpp: Murein crosslinking transpeptidase 1B:(A2pm->A2pm) (periplasm) | Two linked disacharide pentapeptide murein units (uncrosslinked, middle of chain) -> D-Alanyl-D-alanine + Two disacharide linked murein units, pentapeptide corsslinked tripeptide (A2pm->A2pm) (middle of chain) | periplasm | - | EcDH1_3453 or EcDH1_0317 | -
MLDCP3App: Murein L,D-carboxypeptidase (murein5px3p) (periplasm) | H2O + Two disacharide linked murein units, pentapeptide corsslinked tripeptide (A2pm->A2pm) (middle of chain) -> D-Alanyl-D-alanine + Two disacharide linked murein units, tripeptide crosslinked tripeptide (A2pm->A2pm) (middle of chain) | periplasm | 3.4.17.13 | - | -
MDDCP3pp: Murein D,D-carboxypeptidase (murein5p5p) (periplasm) | H2O + Two linked disacharide pentapeptide murein units (uncrosslinked, middle of chain) -> D-Alanine + Two linked disacharide pentapeptide and tetrapeptide murein units (uncrosslinked, middle of chain) | periplasm | 3.4.16.4 | EcDH1_2994 or EcDH1_0525 or EcDH1_2803 or EcDH1_1647 | -
MDDCP4pp: Murein D,D-carboxypeptidase (murein5p4p) (periplasm) | H2O + Two linked disacharide pentapeptide and tetrapeptide murein units (uncrosslinked, middle of chain) -> D-Alanine + Two linked disacharide tetrapeptide murein units (uncrosslinked, middle of chain) | periplasm | 3.4.16.4 | EcDH1_2994 or EcDH1_0525 or EcDH1_2803 or EcDH1_1647 | -
MLDCP1Bpp: Murein L,D-carboxypeptidase (murein4p4p) (periplasm) | H2O + Two linked disacharide tetrapeptide murein units (uncrosslinked, middle of chain) -> D-Alanine + Two linked disacharide tetrapeptide and tripeptide murein units (uncrosslinked, middle of chain) | periplasm | 3.4.17.13 | - | -

Genes: EcDH1_0317, EcDH1_2577, EcDH1_3453, EcDH1_1149, EcDH1_3516, EcDH1_2991, EcDH1_2994, EcDH1_0525, EcDH1_2803, EcDH1_1647